PDGFB
Type: protein
Organism: Homo sapiens
Identifier: P01127
Protein name: Platelet-derived growth factor subunit B

Targets:
1. PDGFB up-regulates the activity of PDGFRA by binding. PMID 11331882
2. PDGFB up-regulates PDGFRB by binding. PMID 11331882